S-ubiquitinyl-UCP-E2-L-cysteine (cpd37068) in ModelSEED biochemistry

formula C5H9N2O2R3S, charge 2; SMILES *[NH2+]CC(=O)SC[C@H]([NH2+]*)C(*)=O

Synonyms: an [E2 ubiquitin-conjugating enzyme]-S-ubiquitinyl-L-cysteine; an [ubiquitin-conjugating enzyme E2]-S-ubiquitinyl-L-cysteine

MetaCyc S-ubiquitinyl-UCP-E2-L-cysteine

Formed in:
- S-ubiquitinyl-UAP-E1-L-cysteine <=> S-ubiquitinyl-UCP-E2-L-cysteine (rxn44492, EC 2.3.2.23)
Consumed in:
- S-ubiquitinyl-UCP-E2-L-cysteine <=> S-ubiquitinyl-UCP-RBR-E3-L-cysteine (rxn41855)
- BCCP-monomers + S-ubiquitinyl-UCP-E2-L-cysteine <=> H+ + L-Cysteine-Desulfurases + PROTEIN-N-UBIQUITYL-LYSINE (rxn43019, EC 2.3.2.n)
- S-ubiquitinyl-UCP-E2-L-cysteine <=> S-ubiquitinyl-HECT-E3-UCP-L-cysteine (rxn43388, EC 2.3.2.26)
- Protein-L-lysine + S-ubiquitinyl-UCP-E2-L-cysteine <=> H+ + L-Cysteine-Desulfurases + PROTEIN-N-UBIQUITYL-LYSINE (rxn43851, EC 2.3.2.27, 2.3.2.31)
- Proteins-L-Threonines + S-ubiquitinyl-UCP-E2-L-cysteine <=> L-Cysteine-Desulfurases + a [protein]-3-O-ubiquitinyl-L-threonine (rxn58519)
- PROT-CYS + S-ubiquitinyl-UCP-E2-L-cysteine <=> L-Cysteine-Desulfurases + S-ubiquitinyl-UAP-E1-L-cysteine (rxn59814)